Globoside GalGalGalGb3Cer (t18:0)

SwissLipids class SLM:000758231.
Synonyms: alpha-D-Gal-(1->3)-alpha-D-Gal-(1->3)-alpha-D-Gal-(1->3)-alpha-D-Gal-(1->4)-beta-D-Gal-(1->4)-beta-D-Glc-(1<->1')-ceramide(t18:0)
Parent class: Globoside GalGalGalGb3Cer
Formula: C55H98NO34R
SMILES: [C@@H]1([C@@H]([C@H]([C@@H]([C@H](O1)CO)O[C@H]2[C@@H]([C@H]([C@H]([C@H](O2)CO)O[C@@H]3[C@@H]([C@H]([C@H]([C@H](O3)CO)O)O[C@@H]4[C@@H]([C@H]([C@H]([C@H](O4)CO)O)O[C@@H]5[C@@H]([C@H]([C@H]([C@H](O5)CO)O)O[C@@H]6[C@@H]([C@H]([C@H]([C@H](O6)CO)O)O)O)O)O)O)O)O)O)O)OC[C@@H]([C@@H]([C@@H](CCCCCCCCCCCCCC)O)O)NC(=O)*
ChEBI: CHEBI:141037
Lipid structures in the class: 85